Organism: Homo sapiens

Ligands in cell-cell communication lists:
- IGSF10 (Immunoglobulin superfamily member 10): listed by Cellinker (via LIANA), LIANA consensus, NicheNet v2
- IL1RAPL1 (Interleukin-1 receptor accessory protein-like 1): listed by Cellinker (via LIANA)
- IL1RAPL2 (X-linked interleukin-1 receptor accessory protein-like 2): listed by Cellinker (via LIANA)

Receptor: MILR1
Protein name: Allergin-1